phosphoribosylglycinamide formyltransferase 2 (Formate-dependent phosphoribosylglycinamide formyltransferase, purT, UniProt B7UYK0)

Organism: Pseudomonas aeruginosa LESB58
EC: 2.1.2.-

Reactions catalysed
N1-(5-phospho-β-D-ribosyl)glycinamide + Adenosine triphosphate + Formic acid => 5'-Phosphoribosyl-N-formylglycinamide + Adenosine diphosphate + Phosphate + Hydrogen Ion
5'-phosphoribosyl-a-N-formylglycineamidine + Tetrahydrofolic acid => Water + Glycineamideribotide + 5,10-Methenyltetrahydrofolic acid
Tetrahydrofolic acid + 5'-Phosphoribosyl-N-formylglycinamide => 10-Formyltetrahydrofolate + Glycineamideribotide

Function
Involved in the de novo purine biosynthesis. Catalyzes the transfer of formate to 5-phospho-ribosyl-glycinamide (GAR), producing 5-phospho-ribosyl-N-formylglycinamide (FGAR). Formate is provided by PurU via hydrolysis of 10-formyl-tetrahydrofolate.